Pathway figure: Structure of the ERK pathway (adapted from http://www.sabiosciences.com/)
Paper: The Role of MAPK in Drug-Induced Kidney Injury. Hilary Cassidy, et al. J Signal Transduct. 2012;2012:463617. PMC3317229, Figure 2

Caption: Structure of the ERK pathway (adapted from http://www.sabiosciences.com/). Upon ligand binding, RTK autophosphorylates on tyrosine residues, which serve as docking sites for adaptor and signalling molecules. Ras is activated by the recruitment of guanosine-nucleotide exchange factors (SOS, C3G) via adaptor proteins (Shc and Grb2; Crk). Ras can activate Raf-1 and B-Raf; Rap1 presumably can activate B-Raf. Raf proteins phosphorylate and activate MEK-1/2, which in turn activate ERK-1/2 (indicated by black arrows).
